Cell Envelope Biosynthesis in an organism that the file does not name
Subsystem of OptFlux repository model iCA1273, a genome-scale metabolic model of an organism that the file does not name. It holds 131 reactions and 49 genes.

reaction | equation | compartment | EC | gene rule | PMID
3OAR40: 3 oxoacyl acyl carrier protein reductase n C40 | Acetoacetyl ACP + H+ + Nicotinamide adenine dinucleotide phosphate reduced <-> 3R 3 Hydroxyacyl [acyl carrier protein] + NADP+ | cytosol | 1.1.1.100 | ECW_m1201 | -
3HAD40: 3 hydroxyacyl acyl carrier protein dehydratase n C40 | 3R 3 Hydroxyacyl [acyl carrier protein] -> But 2 enoyl [acyl carrier protein] + H2O | cytosol | 4.2.1.58 | ECW_m1064 or ECW_m0176 | -
EAR40x: enoyl acyl carrier protein reductase NADH n C40 | But 2 enoyl [acyl carrier protein] + H+ + Nicotinamide adenine dinucleotide reduced -> Butyryl ACP n C4 0ACP + NAD+ | cytosol | 2.3.1.- | ECW_m1384 | -
3OAS60: 3 oxoacyl acyl carrier protein synthase n C60 | Butyryl ACP n C4 0ACP + H+ + Malonyl [acyl carrier protein] -> 3 Oxohexanoyl [acyl carrier protein] + acyl carrier protein + CO2 | cytosol | 2.3.1.86 | ECW_m2512 or ECW_m1203 | -
3OAR60: 3 oxoacyl acyl carrier protein reductase n C60 | 3 Oxohexanoyl [acyl carrier protein] + H+ + Nicotinamide adenine dinucleotide phosphate reduced <-> R 3 Hydroxyhexanoyl [acyl carrier protein] + NADP+ | cytosol | 1.1.1.100, 2.3.1.-, 2.3.1.85 | ECW_m1201 | -
3HAD60: 3 hydroxyacyl acyl carrier protein dehydratase n C60 | R 3 Hydroxyhexanoyl [acyl carrier protein] -> H2O + trans Hex 2 enoyl [acyl carrier protein] | cytosol | 2.3.1.-, 2.3.1.85, 2.3.1.86 | ECW_m1064 or ECW_m0176 | -
EAR60x: enoyl acyl carrier protein reductase NADH n C60 | H+ + Nicotinamide adenine dinucleotide reduced + trans Hex 2 enoyl [acyl carrier protein] -> Hexanoyl ACP n C6 0ACP + NAD+ | cytosol | 2.3.1.- | ECW_m1384 | -
3OAS80: 3 oxoacyl acyl carrier protein synthase n C80 | H+ + Hexanoyl ACP n C6 0ACP + Malonyl [acyl carrier protein] -> 3 Oxooctanoyl [acyl carrier protein] + acyl carrier protein + CO2 | cytosol | 2.3.1.86 | ECW_m2512 or ECW_m1203 | -
3OAR80: 3 oxoacyl acyl carrier protein reductase n C80 | 3 Oxooctanoyl [acyl carrier protein] + H+ + Nicotinamide adenine dinucleotide phosphate reduced <-> R 3 Hydroxyoctanoyl [acyl carrier protein] + NADP+ | cytosol | 1.1.1.100, 2.3.1.-, 2.3.1.85 | ECW_m1201 | -
3HAD80: 3 hydroxyacyl acyl carrier protein dehydratase n C80 | R 3 Hydroxyoctanoyl [acyl carrier protein] -> H2O + trans Oct 2 enoyl [acyl carrier protein] | cytosol | 2.3.1.-, 2.3.1.85, 2.3.1.86 | ECW_m1064 or ECW_m0176 | -
EAR80x: enoyl acyl carrier protein reductase NADH n C80 | H+ + Nicotinamide adenine dinucleotide reduced + trans Oct 2 enoyl [acyl carrier protein] -> NAD+ + Octanoyl ACP n C8 0ACP | cytosol | 2.3.1.- | ECW_m1384 | -
3OAS100: 3 oxoacyl acyl carrier protein synthase n C100 | H+ + Malonyl [acyl carrier protein] + Octanoyl ACP n C8 0ACP -> 3 Oxodecanoyl [acyl carrier protein] + acyl carrier protein + CO2 | cytosol | 2.3.1.86 | ECW_m2512 or ECW_m1203 | -
3OAR100: 3 oxoacyl acyl carrier protein reductase n C100 | 3 Oxodecanoyl [acyl carrier protein] + H+ + Nicotinamide adenine dinucleotide phosphate reduced <-> R 3 Hydroxydecanoyl [acyl carrier protein] + NADP+ | cytosol | 1.1.1.100, 2.3.1.-, 2.3.1.85 | ECW_m1201 | -
3HAD100: 3 hydroxyacyl acyl carrier protein dehydratase n C100 | R 3 Hydroxydecanoyl [acyl carrier protein] -> H2O + trans Dec 2 enoyl [acyl carrier protein] | cytosol | 2.3.1.-, 2.3.1.85, 2.3.1.86 | ECW_m1064 or ECW_m0176 | -
EAR100x: enoyl acyl carrier protein reductase NADH n C100 | H+ + Nicotinamide adenine dinucleotide reduced + trans Dec 2 enoyl [acyl carrier protein] -> Decanoyl ACP n C10 0ACP + NAD+ | cytosol | 2.3.1.- | ECW_m1384 | -
3OAS120: 3 oxoacyl acyl carrier protein synthase n C120 | Decanoyl ACP n C10 0ACP + H+ + Malonyl [acyl carrier protein] -> 3 Oxododecanoyl [acyl carrier protein] + acyl carrier protein + CO2 | cytosol | 2.3.1.86 | ECW_m2512 or ECW_m1203 | -
3OAR120: 3 oxoacyl acyl carrier protein reductase n C120 | 3 Oxododecanoyl [acyl carrier protein] + H+ + Nicotinamide adenine dinucleotide phosphate reduced <-> R 3 Hydroxydodecanoyl [acyl carrier protein] + NADP+ | cytosol | 1.1.1.100, 2.3.1.-, 2.3.1.85 | ECW_m1201 | -
3HAD120: 3 hydroxyacyl acyl carrier protein dehydratase n C120 | R 3 Hydroxydodecanoyl [acyl carrier protein] -> H2O + trans Dodec 2 enoyl [acyl carrier protein] | cytosol | 2.3.1.-, 2.3.1.85, 2.3.1.86 | ECW_m1064 or ECW_m0176 | -
EAR120x: enoyl acyl carrier protein reductase NADH n C120 | H+ + Nicotinamide adenine dinucleotide reduced + trans Dodec 2 enoyl [acyl carrier protein] -> Dodecanoyl ACP n C12 0ACP + NAD+ | cytosol | 2.3.1.- | ECW_m1384 | -
3OAS140: 3 oxoacyl acyl carrier protein synthase n C140 | Dodecanoyl ACP n C12 0ACP + H+ + Malonyl [acyl carrier protein] -> 3 Oxotetradecanoyl [acyl carrier protein] + acyl carrier protein + CO2 | cytosol | 2.3.1.86 | ECW_m2512 or ECW_m1203 | -
3OAR140: 3 oxoacyl acyl carrier protein reductase n C140 | 3 Oxotetradecanoyl [acyl carrier protein] + H+ + Nicotinamide adenine dinucleotide phosphate reduced <-> R 3 Hydroxytetradecanoyl [acyl carrier protein] + NADP+ | cytosol | 1.1.1.100, 2.3.1.-, 2.3.1.85 | ECW_m1201 | -
3HAD140: 3 hydroxyacyl acyl carrier protein dehydratase n C140 | R 3 Hydroxytetradecanoyl [acyl carrier protein] -> H2O + trans Tetradec 2 enoyl [acyl carrier protein] | cytosol | 2.3.1.-, 2.3.1.85, 2.3.1.86 | ECW_m1064 or ECW_m0176 | -
EAR140x: enoyl acyl carrier protein reductase NADH n C140 | H+ + Nicotinamide adenine dinucleotide reduced + trans Tetradec 2 enoyl [acyl carrier protein] -> Myristoyl ACP n C14 0ACP + NAD+ | cytosol | 2.3.1.- | ECW_m1384 | -
3OAS160: 3 oxoacyl acyl carrier protein synthase n C160 | H+ + Malonyl [acyl carrier protein] + Myristoyl ACP n C14 0ACP -> 3 Oxohexadecanoyl [acyl carrier protein] + acyl carrier protein + CO2 | cytosol | 2.3.1.86 | ECW_m2512 or ECW_m1203 | -
3OAR160: 3 oxoacyl acyl carrier protein reductase n C160 | 3 Oxohexadecanoyl [acyl carrier protein] + H+ + Nicotinamide adenine dinucleotide phosphate reduced <-> R 3 hydroxypalmitoyl [acyl carrier protein] + NADP+ | cytosol | 1.1.1.100, 2.3.1.-, 2.3.1.85 | ECW_m1201 | -
3HAD160: 3 hydroxyacyl acyl carrier protein dehydratase n C160 | R 3 hydroxypalmitoyl [acyl carrier protein] -> H2O + trans Hexadec 2 enoyl [acyl carrier protein] | cytosol | 2.3.1.-, 2.3.1.85, 2.3.1.86 | ECW_m1064 or ECW_m0176 | -
EAR160x: enoyl acyl carrier protein reductase NADH n C160 | H+ + Nicotinamide adenine dinucleotide reduced + trans Hexadec 2 enoyl [acyl carrier protein] -> NAD+ + Palmitoyl ACP n C16 0ACP | cytosol | 1.3.1.9 | ECW_m1384 | -
3OAS180: 3 oxoacyl acyl carrier protein synthase n C180 | H+ + Malonyl [acyl carrier protein] + Palmitoyl ACP n C16 0ACP -> 3 Oxooctadecanoyl [acyl carrier protein] + acyl carrier protein + CO2 | cytosol | 2.3.1.41 | ECW_m1203 or ECW_m2512 | -
3OAR180: 3 oxoacyl acyl carrier protein reductase n C180 | 3 Oxooctadecanoyl [acyl carrier protein] + H+ + Nicotinamide adenine dinucleotide phosphate reduced <-> R 3 Hydroxyoctadecanoyl [acyl carrier protein] + NADP+ | cytosol | 1.1.1.100 | ECW_m1201 | -
3HAD180: 3 hydroxyacyl acyl carrier protein dehydratase n C180 | R 3 Hydroxyoctadecanoyl [acyl carrier protein] -> H2O + trans octadec 2 enoyl [acyl carrier protein] | cytosol | 2.3.1.-, 4.2.1.-, 4.2.1.61 | ECW_m1064 or ECW_m0176 | -
EAR180x: enoyl acyl carrier protein reductase NADH n C180 | H+ + Nicotinamide adenine dinucleotide reduced + trans octadec 2 enoyl [acyl carrier protein] -> NAD+ + Octadecanoyl ACP n C18 0ACP | cytosol | 1.3.1.9 | ECW_m1384 | -
EAR180y: enoyl acyl carrier protein reductase NADPH n C180 | H+ + Nicotinamide adenine dinucleotide phosphate reduced + trans octadec 2 enoyl [acyl carrier protein] -> NADP+ + Octadecanoyl ACP n C18 0ACP | cytosol | 1.3.1.10 | ECW_m1384 | -
AACPS1: acyl acyl carrier protein synthetase n C140 | acyl carrier protein + ATP + tetradecanoate n C14 0 -> AMP + Myristoyl ACP n C14 0ACP + Diphosphate | cytosol | 6.2.1.20 | ECW_m3079 and ECW_m1202 | -
FA140ACPHi: fatty acyl ACP hydrolase | H2O + Myristoyl ACP n C14 0ACP -> acyl carrier protein + H+ + tetradecanoate n C14 0 | cytosol | 3.1.2.14 | ECW_m0473 | -
AACPS2: acyl acyl carrier protein synthetase n C141 | acyl carrier protein + ATP + tetradecenoate n C14 1 -> AMP + Diphosphate + cis tetradec 7 enoyl [acyl carrier protein] n C14 1 | cytosol | 6.2.1.20 | ECW_m3079 and ECW_m1202 | -
3OAS161: 3 oxoacyl acyl carrier protein synthase n C161 | H+ + Malonyl [acyl carrier protein] + cis tetradec 7 enoyl [acyl carrier protein] n C14 1 -> 3 oxo cis palm 9 eoyl [acyl carrier protein] + acyl carrier protein + CO2 | cytosol | 2.3.1.41 | ECW_m2512 | -
3OAR161: 3 oxoacyl acyl carrier protein reductase n C161 | 3 oxo cis palm 9 eoyl [acyl carrier protein] + H+ + Nicotinamide adenine dinucleotide phosphate reduced -> R 3 hydroxy cis palm 9 eoyl [acyl carrier protein] + NADP+ | cytosol | 1.1.1.100 | ECW_m1201 | -
3HAD161: 3 hydroxyacyl acyl carrier protein dehydratase n C161 | R 3 hydroxy cis palm 9 eoyl [acyl carrier protein] -> H2O + trans 3 cis 9 palmitoleoyl [acyl carrier protein] | cytosol | 4.2.1.61 | ECW_m0176 or ECW_m1064 | -
EAR161x: enoyl acyl carrier protein reductase NADH n C161 | H+ + Nicotinamide adenine dinucleotide reduced + trans 3 cis 9 palmitoleoyl [acyl carrier protein] -> cis hexadec 9 enoyl [acyl carrier protein] n C16 1 + NAD+ | cytosol | 1.3.1.9 | ECW_m1384 | -
3OAS181: 3 oxoacyl acyl carrier protein synthase n C181 | H+ + cis hexadec 9 enoyl [acyl carrier protein] n C16 1 + Malonyl [acyl carrier protein] -> 3 oxo cis vacc 11 enoyl [acyl carrier protein] + acyl carrier protein + CO2 | cytosol | 2.3.1.179 | ECW_m1203 | -
3OAR181: 3 oxoacyl acyl carrier protein reductase n C181 | 3 oxo cis vacc 11 enoyl [acyl carrier protein] + H+ + Nicotinamide adenine dinucleotide phosphate reduced -> R 3 hydroxy cis vacc 11 enoyl [acyl carrier protein] + NADP+ | cytosol | 1.1.1.100 | ECW_m1201 | -
3HAD181: 3 hydroxyacyl acyl carrier protein dehydratase n C181 | R 3 hydroxy cis vacc 11 enoyl [acyl carrier protein] -> H2O + trans 3 cis 11 vacceoyl [acyl carrier protein] | cytosol | 4.2.1.61 | ECW_m0176 or ECW_m1064 | -
EAR181x: enoyl acyl carrier protein reductase NADH n C181 | H+ + Nicotinamide adenine dinucleotide reduced + trans 3 cis 11 vacceoyl [acyl carrier protein] -> NAD+ + cis octadec 11 enoyl [acyl carrier protein] n C18 1 | cytosol | 1.3.1.9 | ECW_m1384 | -
EAR181y: enoyl acyl carrier protein reductase NADPH n C181 | H+ + Nicotinamide adenine dinucleotide phosphate reduced + trans 3 cis 11 vacceoyl [acyl carrier protein] -> NADP+ + cis octadec 11 enoyl [acyl carrier protein] n C18 1 | cytosol | 1.3.1.10 | ECW_m1384 | -
AACPS3: acyl acyl carrier protein synthetase n C160 | acyl carrier protein + ATP + Hexadecanoate n C16 0 -> AMP + Palmitoyl ACP n C16 0ACP + Diphosphate | cytosol | 6.2.1.20 | ECW_m3079 and ECW_m1202 | -
FA160ACPHi: fatty acyl ACP hydrolase | H2O + Palmitoyl ACP n C16 0ACP -> acyl carrier protein + H+ + Hexadecanoate n C16 0 | cytosol | 3.1.2.14 | ECW_m0473 | -
AACPS4: acyl acyl carrier protein synthetase n C161 | acyl carrier protein + ATP + Hexadecenoate n C16 1 -> AMP + cis hexadec 9 enoyl [acyl carrier protein] n C16 1 + Diphosphate | cytosol | - | ECW_m3079 and ECW_m1202 | -
FA161ACPHi: fatty acyl ACP hydrolase | H2O + cis hexadec 9 enoyl [acyl carrier protein] n C16 1 -> acyl carrier protein + H+ + Hexadecenoate n C16 1 | cytosol | 3.1.2.14 | ECW_m0473 | -
AACPS5: acyl acyl carrier protein synthetase n C181 | acyl carrier protein + ATP + octadecenoate n C18 1 -> AMP + cis octadec 11 enoyl [acyl carrier protein] n C18 1 + Diphosphate | cytosol | - | ECW_m3079 and ECW_m1202 | -
AACPS6: acyl acyl carrier protein synthetase n C180 | acyl carrier protein + ATP + octadecanoate n C18 0 -> AMP + Octadecanoyl ACP n C18 0ACP + Diphosphate | cytosol | 6.2.1.20 | ECW_m3079 and ECW_m1202 | -
AACPS7: acyl acyl carrier protein synthetase n C120 | acyl carrier protein + ATP + Dodecanoate n C12 0 -> AMP + Dodecanoyl ACP n C12 0ACP + Diphosphate | cytosol | 6.2.1. | ECW_m3079 and ECW_m1202 | -
FA120ACPHi: fatty acyl ACP hydrolase | Dodecanoyl ACP n C12 0ACP + H2O -> acyl carrier protein + Dodecanoate n C12 0 + H+ | cytosol | 3.1.2.21 | ECW_m0473 | -
AACPS8: acyl acyl carrier protein synthetase n C100 | acyl carrier protein + ATP + Decanoate n C10 0 -> AMP + Decanoyl ACP n C10 0ACP + Diphosphate | cytosol | 6.2.1.20 | ECW_m3079 and ECW_m1202 | -
FA100ACPHi: fatty acyl ACP hydrolase | Decanoyl ACP n C10 0ACP + H2O -> acyl carrier protein + Decanoate n C10 0 + H+ | cytosol | 3.1.2.21 | ECW_m0473 | -
AACPS9: acyl acyl carrier protein synthetase n C80 | acyl carrier protein + ATP + octanoate n C8 0 -> AMP + Octanoyl ACP n C8 0ACP + Diphosphate | cytosol | 6.2.1. | ECW_m3079 and ECW_m1202 | -
FA80ACPHi: fatty acyl ACP hydrolase | H2O + Octanoyl ACP n C8 0ACP -> acyl carrier protein + H+ + octanoate n C8 0 | cytosol | 3.1.2.21 | ECW_m0473 | -
EAR161y: enoyl acyl carrier protein reductase NADPH n C161 | H+ + Nicotinamide adenine dinucleotide phosphate reduced + trans 3 cis 9 palmitoleoyl [acyl carrier protein] -> cis hexadec 9 enoyl [acyl carrier protein] n C16 1 + NADP+ | cytosol | 1.3.1.10 | ECW_m1384 | -
FA141ACPHi: fatty acyl ACP hydrolase | H2O + cis tetradec 7 enoyl [acyl carrier protein] n C14 1 -> acyl carrier protein + H+ + tetradecenoate n C14 1 | cytosol | 3.1.2.14 | ECW_m0473 | -
EAR160y: enoyl acyl carrier protein reductase NADPH n C160 | H+ + Nicotinamide adenine dinucleotide phosphate reduced + trans Hexadec 2 enoyl [acyl carrier protein] -> NADP+ + Palmitoyl ACP n C16 0ACP | cytosol | 1.3.1.10 | ECW_m1384 | -
EAR140y: enoyl acyl carrier protein reductase NADPH n C140 | H+ + Nicotinamide adenine dinucleotide phosphate reduced + trans Tetradec 2 enoyl [acyl carrier protein] -> Myristoyl ACP n C14 0ACP + NADP+ | cytosol | 2.3.1.86 | ECW_m1384 | -
EAR120y: enoyl acyl carrier protein reductase NADPH n C120 | H+ + Nicotinamide adenine dinucleotide phosphate reduced + trans Dodec 2 enoyl [acyl carrier protein] -> Dodecanoyl ACP n C12 0ACP + NADP+ | cytosol | 2.3.1.86 | ECW_m1384 | -
EAR100y: enoyl acyl carrier protein reductase NADPH n C100 | H+ + Nicotinamide adenine dinucleotide phosphate reduced + trans Dec 2 enoyl [acyl carrier protein] -> Decanoyl ACP n C10 0ACP + NADP+ | cytosol | 2.3.1.86 | ECW_m1384 | -
T2DECAI: trans 2 decenoyl ACP isomerase | trans Dec 2 enoyl [acyl carrier protein] <-> cis dec 3 enoyl [acyl carrier protein] n C10 1 | cytosol | - | ECW_m1064 | -
3OAS121: 3 oxoacyl acyl carrier protein synthase n C121 | cis dec 3 enoyl [acyl carrier protein] n C10 1 + H+ + Malonyl [acyl carrier protein] -> 3 oxo cis dodec 5 enoyl [acyl carrier protein] + acyl carrier protein + CO2 | cytosol | 2.3.1.41 | ECW_m2512 | -
3OAR121: 3 oxoacyl acyl carrier protein reductase n C121 | 3 oxo cis dodec 5 enoyl [acyl carrier protein] + H+ + Nicotinamide adenine dinucleotide phosphate reduced -> R 3 hydroxy cis dodec 5 enoyl [acyl carrier protein] + NADP+ | cytosol | 1.1.1.100 | ECW_m1201 | -
3HAD121: 3 hydroxyacyl acyl carrier protein dehydratase n C121 | R 3 hydroxy cis dodec 5 enoyl [acyl carrier protein] -> H2O + trans 3 cis 5 dodecenoyl [acyl carrier protein] | cytosol | 4.2.1.61 | ECW_m0176 or ECW_m1064 | -
EAR121x: enoyl acyl carrier protein reductase NADH n C121 | H+ + Nicotinamide adenine dinucleotide reduced + trans 3 cis 5 dodecenoyl [acyl carrier protein] -> cis dodec 5 enoyl [acyl carrier protein] n C12 1 + NAD+ | cytosol | 1.3.1.9 | ECW_m1384 | -
3OAS141: 3 oxoacyl acyl carrier protein synthase n C141 | cis dodec 5 enoyl [acyl carrier protein] n C12 1 + H+ + Malonyl [acyl carrier protein] -> 3 oxo cis myristol 7 eoyl [acyl carrier protein] + acyl carrier protein + CO2 | cytosol | 2.3.1.41 | ECW_m2512 | -
3OAR141: 3 oxoacyl acyl carrier protein reductase n C141 | 3 oxo cis myristol 7 eoyl [acyl carrier protein] + H+ + Nicotinamide adenine dinucleotide phosphate reduced -> R 3 hydroxy cis myristol 7 eoyl [acyl carrier protein] + NADP+ | cytosol | 1.1.1.100 | ECW_m1201 | -
3HAD141: 3 hydroxyacyl acyl carrier protein dehydratase n C141 | R 3 hydroxy cis myristol 7 eoyl [acyl carrier protein] -> H2O + trans 3 cis 7 myristoleoyl [acyl carrier protein] | cytosol | 4.2.1.61 | ECW_m1064 or ECW_m0176 | -
EAR141x: enoyl acyl carrier protein reductase NADH n C141 | H+ + Nicotinamide adenine dinucleotide reduced + trans 3 cis 7 myristoleoyl [acyl carrier protein] -> NAD+ + cis tetradec 7 enoyl [acyl carrier protein] n C14 1 | cytosol | 1.3.1.9 | ECW_m1384 | -
EAR141y: enoyl acyl carrier protein reductase NADPH n C141 | H+ + Nicotinamide adenine dinucleotide phosphate reduced + trans 3 cis 7 myristoleoyl [acyl carrier protein] -> NADP+ + cis tetradec 7 enoyl [acyl carrier protein] n C14 1 | cytosol | 1.3.1.10 | ECW_m1384 | -
EAR121y: enoyl acyl carrier protein reductase NADPH n C121 | H+ + Nicotinamide adenine dinucleotide phosphate reduced + trans 3 cis 5 dodecenoyl [acyl carrier protein] -> cis dodec 5 enoyl [acyl carrier protein] n C12 1 + NADP+ | cytosol | 1.3.1.10 | ECW_m1384 | -
EAR80y: enoyl acyl carrier protein reductase NADPH n C80 | H+ + Nicotinamide adenine dinucleotide phosphate reduced + trans Oct 2 enoyl [acyl carrier protein] -> NADP+ + Octanoyl ACP n C8 0ACP | cytosol | 2.3.1.86 | ECW_m1384 | -
EAR60y: enoyl acyl carrier protein reductase NADPH n C60 | H+ + Nicotinamide adenine dinucleotide phosphate reduced + trans Hex 2 enoyl [acyl carrier protein] -> Hexanoyl ACP n C6 0ACP + NADP+ | cytosol | 2.3.1.86 | ECW_m1384 | -
EAR40y: enoyl acyl carrier protein reductase NADPH n C40 | But 2 enoyl [acyl carrier protein] + H+ + Nicotinamide adenine dinucleotide phosphate reduced -> Butyryl ACP n C4 0ACP + NADP+ | cytosol | 2.3.1.86 | ECW_m1384 | -
ALAALAr: D alanine D alanine ligase reversible | 2 D Alanine + ATP <-> ADP + D Alanyl D alanine + H+ + Phosphate | cytosol | 6.3.2.4 | ECW_m0451 or ECW_m0091 | -
UGMDDS: UDP N acetylmuramoyl L alanyl D glutamyl meso 2 6 diaminopimeloyl D alanyl D alanine synthetase | D Alanyl D alanine + ATP + UDP N acetylmuramoyl L alanyl D gamma glutamyl meso 2 6 diaminopimelate -> ADP + H+ + Phosphate + UDP N acetylmuramoyl L alanyl D glutamyl meso 2 6 diaminopimeloyl D alanyl D alanine | cytosol | 6.3.2.10 | ECW_m0085 | -
PAPPT3: phospho N acetylmuramoyl pentapeptide transferase meso 2 6 diaminopimelate | Undecaprenyl phosphate + UDP N acetylmuramoyl L alanyl D glutamyl meso 2 6 diaminopimeloyl D alanyl D alanine -> Undecaprenyl diphospho N acetylmuramoyl L alanyl D glutamyl meso 2 6 diaminopimeloyl D alanyl D alanine + UMP | cytosol | 2.7.8.13 | ECW_m0086 | -
UAGPT3: UDP N acetylglucosamine N acetylmuramyl pentapeptide pyrophosphoryl undecaprenol N acetylglucosamine transferase | UDP N acetyl D glucosamine + Undecaprenyl diphospho N acetylmuramoyl L alanyl D glutamyl meso 2 6 diaminopimeloyl D alanyl D alanine -> H+ + Undecaprenyl diphospho N acetylmuramoyl N acetylglucosamine L ala D glu meso 2 6 diaminopimeloyl D ala D ala + UDP | cytosol | 2.4.1.227 | ECW_m0089 | -
ETHAAL: Ethanolamine ammonia lyase | Ethanolamine -> Acetaldehyde + Ammonium | cytosol | 4.3.1.7 | ECW_m2668 and ECW_m2669 | -
FACOAL100t2pp: fatty acid CoA ligase decanoate transport via vectoral Co A coupling | ATP [cytosol] + CoA [cytosol] + Decanoate n C10 0 [periplasm] + H+ [periplasm] -> AMP [cytosol] + Decanoyl CoA n C10 0CoA [cytosol] + H+ [cytosol] + Diphosphate [cytosol] | several | - | ECW_m1975 or ECW_m1870 | -
FACOAE100: fatty acid CoA thioesterase decanoate | Decanoyl CoA n C10 0CoA + H2O -> CoA + Decanoate n C10 0 + H+ | cytosol | 3.1.2.2 | ECW_m0524 | -
FACOAL120t2pp: fatty acid CoA ligase dodecanoate transport via vectoral Co A coupling | ATP [cytosol] + CoA [cytosol] + Dodecanoate n C12 0 [periplasm] + H+ [periplasm] -> AMP [cytosol] + Dodecanoyl CoA n C12 0CoA [cytosol] + H+ [cytosol] + Diphosphate [cytosol] | several | - | ECW_m1870 or ECW_m1975 | -
FACOAE120: fatty acid CoA thioesterase dodecanoate | Dodecanoyl CoA n C12 0CoA + H2O -> CoA + Dodecanoate n C12 0 + H+ | cytosol | 3.1.2.2 | ECW_m0524 | -
FACOAL140t2pp: fatty acid CoA ligase tetradecanoate transport via vectoral Co A coupling | ATP [cytosol] + CoA [cytosol] + H+ [periplasm] + tetradecanoate n C14 0 [periplasm] -> AMP [cytosol] + H+ [cytosol] + Diphosphate [cytosol] + Tetradecanoyl CoA n C14 0CoA [cytosol] | several | - | ECW_m1975 or ECW_m1870 | -
FACOAE140: fatty acid CoA thioesterase tetradecanoate | H2O + Tetradecanoyl CoA n C14 0CoA -> CoA + H+ + tetradecanoate n C14 0 | cytosol | 3.1.2.2 | ECW_m0524 | -
FACOAL141t2pp: fatty acid CoA ligase tetradecenoate transport via vectoral Co A coupling | ATP [cytosol] + CoA [cytosol] + H+ [periplasm] + tetradecenoate n C14 1 [periplasm] -> AMP [cytosol] + H+ [cytosol] + Diphosphate [cytosol] + Tetradecenoyl CoA n C14 1CoA [cytosol] | several | - | ECW_m1870 or ECW_m1975 | -
FACOAE141: fatty acid CoA thioesterase tetradecenoate | H2O + Tetradecenoyl CoA n C14 1CoA -> CoA + H+ + tetradecenoate n C14 1 | cytosol | - | ECW_m0524 | -
FACOAL160t2pp: fatty acid CoA ligase hexadecanoate transport via vectoral Co A coupling | ATP [cytosol] + CoA [cytosol] + H+ [periplasm] + Hexadecanoate n C16 0 [periplasm] -> AMP [cytosol] + H+ [cytosol] + Palmitoyl CoA n C16 0CoA [cytosol] + Diphosphate [cytosol] | several | - | ECW_m1870 or ECW_m1975 | -
FACOAE160: fatty acid CoA thioesterase hexadecanoate | H2O + Palmitoyl CoA n C16 0CoA -> CoA + H+ + Hexadecanoate n C16 0 | cytosol | 3.1.2.2, 3.1.2.22 | ECW_m0524 | -
FACOAL161t2pp: fatty acid CoA ligase hexadecenoate transport via vectoral Co A coupling | ATP [cytosol] + CoA [cytosol] + H+ [periplasm] + Hexadecenoate n C16 1 [periplasm] -> AMP [cytosol] + H+ [cytosol] + Hexadecenoyl CoA n C16 1CoA [cytosol] + Diphosphate [cytosol] | several | - | ECW_m1975 or ECW_m1870 | -
FACOAE161: fatty acid CoA thioesterase hexadecenoate | H2O + Hexadecenoyl CoA n C16 1CoA -> CoA + H+ + Hexadecenoate n C16 1 | cytosol | - | ECW_m0524 | -
FACOAL180t2pp: fatty acid CoA ligase octadecanoate transport via vectoral Co A coupling | ATP [cytosol] + CoA [cytosol] + H+ [periplasm] + octadecanoate n C18 0 [periplasm] -> AMP [cytosol] + H+ [cytosol] + Diphosphate [cytosol] + Stearoyl CoA n C18 0CoA [cytosol] | several | - | ECW_m1975 or ECW_m1870 | -
FACOAE180: fatty acid CoA thioesterase octadecanoate | H2O + Stearoyl CoA n C18 0CoA -> CoA + H+ + octadecanoate n C18 0 | cytosol | 3.1.2.2 | ECW_m0524 | -
FACOAL181t2pp: fatty acid CoA ligase octadecenoate transport via vectoral Co A coupling | ATP [cytosol] + CoA [cytosol] + H+ [periplasm] + octadecenoate n C18 1 [periplasm] -> AMP [cytosol] + H+ [cytosol] + Octadecenoyl CoA n C18 1CoA [cytosol] + Diphosphate [cytosol] | several | - | ECW_m1975 or ECW_m1870 | -
FACOAE181: fatty acid CoA thioesterase octadecenoate | H2O + Octadecenoyl CoA n C18 1CoA -> CoA + H+ + octadecenoate n C18 1 | cytosol | - | ECW_m0524 | -
FACOAL60t2pp: fatty acid CoA ligase hexanoate transport via vectoral Co A coupling | ATP [cytosol] + CoA [cytosol] + H+ [periplasm] + Hexanoate n C6 0 [periplasm] -> AMP [cytosol] + H+ [cytosol] + Hexanoyl CoA n C6 0CoA [cytosol] + Diphosphate [cytosol] | several | - | ECW_m1975 or ECW_m1870 | -
FACOAE60: fatty acid CoA thioesterase hexanoate | H2O + Hexanoyl CoA n C6 0CoA -> CoA + H+ + Hexanoate n C6 0 | cytosol | - | ECW_m0524 | -
FACOAL80t2pp: fatty acid CoA ligase octanoate transport via vectoral Co A coupling | ATP [cytosol] + CoA [cytosol] + H+ [periplasm] + octanoate n C8 0 [periplasm] -> AMP [cytosol] + H+ [cytosol] + Octanoyl CoA n C8 0CoA [cytosol] + Diphosphate [cytosol] | several | - | ECW_m1975 or ECW_m1870 | -
FACOAE80: fatty acid CoA thioesterase octanoate | H2O + Octanoyl CoA n C8 0CoA -> CoA + H+ + octanoate n C8 0 | cytosol | - | ECW_m0524 | -
G1PACT: glucosamine 1 phosphate N acetyltransferase | Acetyl CoA + D Glucosamine 1 phosphate -> N Acetyl D glucosamine 1 phosphate + CoA + H+ | cytosol | 2.3.1.157, 2.3.1.4 | ECW_m4033 | -
UAGDP: UDP N acetylglucosamine diphosphorylase | N Acetyl D glucosamine 1 phosphate + H+ + UTP -> Diphosphate + UDP N acetyl D glucosamine | cytosol | 2.7.7.23 | ECW_m4033 | -
UAG2E: UDP N acetylglucosamine 2 epimerase | UDP N acetyl D glucosamine <-> UDP N acetyl D mannosamine | cytosol | 5.1.3.14 | ECW_m4084 | -
UACMAMO: UDP N acetyl D mannosamine oxidoreductase | H2O + 2 NAD+ + UDP N acetyl D mannosamine -> 3 H+ + 2 Nicotinamide adenine dinucleotide reduced + UDP N acetyl D mannosaminouronate | cytosol | 1.1.1.336 | ECW_m4085 | -
ACMAMUT: UDP N acetyl D mannosaminuronic acid transferase | UDP N acetyl D mannosaminouronate + Undecaprenyl diphospho N acetyl glucosamine -> H+ + UDP + Undecaprenyl diphospho N acetylglucosamine N acetylmannosaminuronate | cytosol | 2.4.1.180 | ECW_m4093 | -
AADDGT: dTDP N 4 acetamido 4 6 dideoxy D galactose transferase | dTDP 4 acetamido 4 6 dideoxy D galactose + Undecaprenyl diphospho N acetylglucosamine N acetylmannosaminuronate -> dTDP + H+ + Undecaprenyl diphospho N acetylglucosamine N acetylmannosaminuronate N acetamido 4 6 dideoxy D galactose | cytosol | 2.4.1.325 | ECW_m4091 | -
UAGCVT: UDP N acetylglucosamine 1 carboxyvinyltransferase | Phosphoenolpyruvate + UDP N acetyl D glucosamine -> Phosphate + UDP N acetyl 3 O 1 carboxyvinyl D glucosamine | cytosol | 2.5.1.7 | ECW_m3461 | -
UAPGR: UDP N acetylenolpyruvoylglucosamine reductase | H+ + Nicotinamide adenine dinucleotide phosphate reduced + UDP N acetyl 3 O 1 carboxyvinyl D glucosamine -> NADP+ + UDP N acetylmuramate | cytosol | 1.3.1.98 | ECW_m4330 | -
UAMAS: UDP N acetylmuramoyl L alanine synthetase | L Alanine + ATP + UDP N acetylmuramate -> ADP + H+ + Phosphate + UDP N acetylmuramoyl L alanine | cytosol | 6.3.2.8 | ECW_m0090 | -
UAMAGS: UDP N acetylmuramoyl L alanyl D glutamate synthetase | ATP + D Glutamate + UDP N acetylmuramoyl L alanine -> ADP + H+ + Phosphate + UDP N acetylmuramoyl L alanyl D glutamate | cytosol | 6.3.2.9 | ECW_m0087 | -
UAAGDS: UDP N acetylmuramoyl L alanyl D glutamyl meso 2 6 diaminopimelate synthetase | meso 2 6 Diaminoheptanedioate + ATP + UDP N acetylmuramoyl L alanyl D glutamate -> ADP + H+ + Phosphate + UDP N acetylmuramoyl L alanyl D gamma glutamyl meso 2 6 diaminopimelate | cytosol | 6.3.2.13 | ECW_m0084 | -
ACGAMT: UDP N acetylglucosamineundecaprenylphosphate N acetylglucosamine 1 phosphate transferase | UDP N acetyl D glucosamine + Undecaprenyl phosphate -> UMP + Undecaprenyl diphospho N acetyl glucosamine | cytosol | - | ECW_m4082 | -
G1PTT: glucose 1 phosphate thymidylyltransferase | dTTP + D Glucose 1 phosphate + H+ -> dTDPglucose + Diphosphate | cytosol | 2.7.7.24 | ECW_m4087 | -
TDPGDH: dTDPglucose 4 6 dehydratase | dTDPglucose -> dTDP 4 dehydro 6 deoxy D glucose + H2O | cytosol | 4.2.1.46 | ECW_m4086 | -
TDPAGTA: dTDP 4 amino 4 6 dideoxy D glucose transaminase | dTDP 4 dehydro 6 deoxy D glucose + L Glutamate -> 2 Oxoglutarate + dTDP 4 amino 4 6 dideoxy D galactose | cytosol | 2.6.1.59 | ECW_m4089 | -
TDPADGAT: dTDP 4 amino 4 6 dideoxy D glucose acetyltransferase | Acetyl CoA + dTDP 4 amino 4 6 dideoxy D galactose -> CoA + dTDP 4 acetamido 4 6 dideoxy D galactose + H+ | cytosol | 2.3.1.210 | ECW_m4088 | -
GALUi: UTP glucose 1 phosphate uridylyltransferase irreversible | D Glucose 1 phosphate + H+ + UTP -> Diphosphate + UDPglucose | cytosol | 2.7.7.64, 2.7.7.9 | ECW_m1328 | -
UDPGD: UDPglucose 6 dehydrogenase | H2O + 2 NAD+ + UDPglucose -> 3 H+ + 2 Nicotinamide adenine dinucleotide reduced + UDP D glucuronate | cytosol | 1.1.1.22 | ECW_m2188 | -
GDMANE: GDP 4 dehydro 6 deoxy D mannose epimerase | GDP 4 dehydro 6 deoxy D mannose -> GDP 4 oxo L fucose | cytosol | 5 | ECW_m2209 | -
GDPMNH: GDP mannose mannosyl hydrolase | GDP D mannose + H2O -> GDP + H+ + D Mannose | cytosol | - | ECW_m2208 | -
GDPMNP: GDP mannose phyrophosphatase | GDP D mannose + H2O -> GMP + 2 H+ + D Mannose 1 phosphate | cytosol | 3.6.1.-, 3.6.1.21 | ECW_m2686 | -
MAN1PT2: mannose 1 phosphate guanylyltransferase GDP | GDP + H+ + D Mannose 1 phosphate -> GDP D mannose + Phosphate | cytosol | 2.7.7.22 | ECW_m2191 or ECW_m2206 | -
GF6PTA: glutamine fructose 6 phosphate transaminase | D Fructose 6 phosphate + L Glutamine -> D Glucosamine 6 phosphate + L Glutamate | cytosol | 2.6.1.16 | ECW_m4032 | -
PGAMT: phosphoglucosamine mutase | D Glucosamine 1 phosphate <-> D Glucosamine 6 phosphate | cytosol | 5.4.2.10 | ECW_m3448 | -
GLUR: glutamate racemase | D Glutamate <-> L Glutamate | cytosol | 5.1.1.3 | ECW_m4325 | -
GMAND: GDP D mannose dehydratase | GDP D mannose -> GDP 4 dehydro 6 deoxy D mannose + H2O | cytosol | 4.2.1.47 | ECW_m2210 | -
GOFUCR: GDP 4 oxo L fucose reductase | GDP 4 oxo L fucose + H+ + Nicotinamide adenine dinucleotide phosphate reduced -> GDP L fucose + NADP+ | cytosol | 1.1.1.271 | ECW_m2209 | -
MI1PP: myo inositol 1 phosphatase | H2O + 1D myo Inositol 1 phosphate -> myo Inositol + Phosphate | cytosol | 3.1.3.25 | ECW_m2759 | -
UDCPDP: undecaprenyl diphosphatase | H2O + Undecaprenyl diphosphate -> H+ + Phosphate + Undecaprenyl phosphate | cytosol | - | ECW_m1372 or ECW_m0899 or ECW_m3324 | -
UDCPDPpp: undecaprenyl diphosphatase periplasm | H2O + Undecaprenyl diphosphate -> H+ + Phosphate + Undecaprenyl phosphate | periplasm | - | ECW_m0899 or ECW_m1372 or ECW_m3324 | -

Genes: ECW_m1064, ECW_m0176, ECW_m1201, ECW_m2512, ECW_m1203, ECW_m3079, ECW_m1202, ECW_m4091, ECW_m4093, ECW_m0451, ECW_m0091, ECW_m1384, ECW_m2668, ECW_m2669, ECW_m0473, ECW_m0524, ECW_m1975, ECW_m1870, ECW_m4033, ECW_m4087, ECW_m1328, ECW_m2209, ECW_m2208, ECW_m2686, ECW_m4032, ECW_m4325, ECW_m2210, ECW_m2191, ECW_m2206, ECW_m2759, ECW_m0086, ECW_m3448, ECW_m4088, ECW_m4089, ECW_m4086, ECW_m0084, ECW_m4085, ECW_m4084, ECW_m3461, ECW_m0089, ECW_m0087, ECW_m0090, ECW_m4330, ECW_m1372, ECW_m0899, ECW_m3324, ECW_m2188, ECW_m0085, ECW_m4082